One subsystem of OptFlux repository model iYali4, a genome-scale metabolic model of Yarrowia lipolytica CLIB122: 3 reactions and 3 genes.

1. 4-aminobutyrate transaminase, EC 2.6.1.19
   2-oxoglutarate_C5H6O5 + gamma-aminobutyrate_C4H9NO2 => L-glutamate_C5H9NO4 + succinic semialdehyde_C4H5O3  (cytoplasm)
   Genes: YALI0E18238g

2. succinate-semialdehyde dehydrogenase (NADP), EC 1.2.1.16
   H2O_H2O + NADP(+)_C21H28N7O17P3 + succinic semialdehyde_C4H5O3 => 2 H+_p+1 + NADPH_C21H30N7O17P3 + succinate_C4H6O4  (cytoplasm)
   Genes: YALI0F26191g

3. glutamate decarboxylase, EC 4.1.1.15
   H+_p+1 + L-glutamate_C5H9NO4 => carbon dioxide_CO2 + gamma-aminobutyrate_C4H9NO2  (cytoplasm)
   Genes: YALI0F08415g

Subsystem: Butanoate metabolism